Relations of Homo sapiens TTC28-AS1 in Comparative Toxicogenomics Database, through Pathway Commons
This database curates links between chemicals and genes. Its gene-to-gene pairs are inferred by rule, often only because both genes are linked to the same chemical, so the cited papers may not show a direct effect.

TTC28-AS1 has its expression controlled by NOG [PMID 27188386].
TTC28-AS1 is affected by Bisphenol B [PMID 32387340]; aflatoxin B1 [PMID 27153756]; aldehyde [PMID 25014914]; aristolochic acid A [PMID 33212167]; butanal [PMID 26079696]; diuron [PMID 35967413]; dorsomorphin [PMID 27188386]; formaldehyde [PMID 20655997]; lead(0) [PMID 19921347]; leflunomide [PMID 28988120]; pentanal [PMID 26079696]; perfluorohexanesulfonic acid [PMID 25812627]; perfluorooctane-1-sulfonic acid [PMID 25812627]; perfluorooctanoic acid [PMID 25812627]; propanal [PMID 26079696]; sodium arsenite [PMID 29301061]; trichostatin A [PMID 26272509, 27188386]; valproic acid [PMID 23179753, 24935251, 25192806, 26272509, 27188386, 29154799].